SBML model, repository biomodels-net/path2models: Allograft rejection

Organism: Homo sapiens
Annotated as: KEGG hsa05330

Model of “Allograft rejection” in “Homo sapiens (human)”
Allograft rejection is the consequence of the recipient's alloimmune response to nonself antigens expressed by donor tissues. After transplantation of organ allografts, there are two pathways of antigen presentation. In the direct pathway, recipient T cells react to intact allogeneic MHC molecules expressed on the surface of donor cells. This pathway would activate host CD4 or CD8 T cells. In contrast, donor MHC molecules (and all other proteins) shed from the graft can be taken up by host APCs and presented to recipient T cells in the context of self-MHC molecules - the indirect pathway. Such presentation activates predominantly CD4 T cells. A direct cytotoxic T-cell attack on graft cells can be made only by T cells that recognize the graft MHC molecules directly. Nontheless, T cells with indirect allospecificity can contribute to graft rejection by activating macrophages, which cause tissue injury and fibrosis, and are also likely to be important in the development of an alloantibody response to graft.
Original Entry
KGML comment: “Creation date: Nov 17, 2009 17:26:49 +0900 (JST)”
KGML version was: 0.71

Compartments: Allograft rejection (size 1)

Species
- HLA-: symbol qual_HLA; KEGG hsa:100133583; KEGG hsa:3105; KEGG hsa:3106; KEGG hsa:3107; KEGG hsa:3108; KEGG hsa:3109; KEGG hsa:3111; KEGG hsa:3112. Original Kegg Entry Description for “HLA-A, FLJ26655, HLAA”: major histocompatibility complex, class I, A Description for “HLA-B, AS, HLAB, MGC111087, SPDA1”: major histocompatibility complex, class I, B Description for “HLA-C, D6S204, FLJ27082, HLA-JY3, HLC-C, PSORS1”: major histocompatibility complex, class I, C Description for “HLA-DMA, D6S222E, DMA, HLADM, RING6”: major histocompatibility complex, class II, DM alpha Description for “HLA-DMB, D6S221E, RING7”: major histocompatibility complex, class II, DM beta Description for “HLA-DOA, HLA-DNA, HLA-DZA, HLADZ”: major histocompatibility comp
- IL2: symbol qual_IL2; KEGG hsa:3558; GeneID 3558; OMIM:147680; Ensembl ENSG00000109471; UniProt P60568 IL2; UniProt Q0GK43; hgnc HGNC:6001. Original Kegg Entry Description for “IL2, IL-2, TCGF, lymphokine”: interleukin 2
- T cell receptor signaling pathway: symbol qual_T_cell_receptor_signaling_pathway; KEGG hsa04660; GO:0050852. Original Kegg Entry T cell receptor signaling pathway - Homo sapiens (human)
- HLA-D: symbol qual_HLAD; KEGG hsa:100133583; KEGG hsa:3108; KEGG hsa:3109; KEGG hsa:3111; KEGG hsa:3112; KEGG hsa:3113; KEGG hsa:3115; KEGG hsa:3117. Original Kegg Entry Description for “HLA-DMA, D6S222E, DMA, HLADM, RING6”: major histocompatibility complex, class II, DM alpha Description for “HLA-DMB, D6S221E, RING7”: major histocompatibility complex, class II, DM beta Description for “HLA-DOA, HLA-DNA, HLA-DZA, HLADZ”: major histocompatibility complex, class II, DO alpha Description for “HLA-DOB, DOB, FLJ57033”: major histocompatibility complex, class II, DO beta Description for “HLA-DPA1, DP(W3), DP(W4), HLA-DP1A, HLADP, HLASB, PLT1”: major histocompatibility complex, class II, DP alpha 1 Description for “HLA-DPB1, DPB1, FLJ57621, FLJ610
- Antigen processing and presentation: symbol qual_Antigen_processing_and_presentation; KEGG hsa04612; GO:0019885; GO:0019886; GO:0042591. Original Kegg Entry Antigen processing and presentation - Homo sapiens (human)
- Cell adhesion molecules (CAMs): symbol qual_Cell_adhesion_molecules_CAMs; KEGG hsa04514; GO:0050839. Original Kegg Entry Cell adhesion molecules (CAMs) - Homo sapiens (human)
- B cell receptor signaling pathway: symbol qual_B_cell_receptor_signaling_pathway; KEGG hsa04662; GO:0050853. Original Kegg Entry B cell receptor signaling pathway - Homo sapiens (human)
- CD40LG: symbol qual_CD40LG; KEGG hsa:959; GeneID 959; OMIM:300386; Ensembl ENSG00000102245; UniProt P29965 CD40LG; hgnc HGNC:11935. Original Kegg Entry Description for “CD40LG, CD154, CD40L, HIGM1, IGM, IMD3, T-BAM, TNFSF5, TRAP, gp39, hCD40L”: CD40 ligand
- CD40: symbol qual_CD40; KEGG hsa:958; GeneID 958; OMIM:109535; Ensembl ENSG00000101017; UniProt P25942 CD40; hgnc HGNC:11919. Original Kegg Entry Description for “CD40, Bp50, CDW40, MGC9013, TNFRSF5, p50”: CD40 molecule, TNF receptor superfamily member 5
- FAS: symbol qual_FAS; KEGG hsa:355; GeneID 355; OMIM:134637; Ensembl ENSG00000026103; UniProt P25445 FAS; UniProt Q5T9P3 FAS; hgnc HGNC:11920. Original Kegg Entry Description for “FAS, ALPS1A, APO-1, APT1, CD95, FAS1, FASTM, TNFRSF6”: Fas (TNF receptor superfamily, member 6)
- FASLG: symbol qual_FASLG; KEGG hsa:356; GeneID 356; OMIM:134638; Ensembl ENSG00000117560; UniProt P48023 FASLG; UniProt Q53ZZ1; hgnc HGNC:11936. Original Kegg Entry Description for “FASLG, APT1LG1, CD178, CD95-L, CD95L, FASL, TNFSF6”: Fas ligand (TNF superfamily, member 6)
- HLA-: symbol qual_HLA_1; KEGG hsa:3105; KEGG hsa:3106; KEGG hsa:3107; KEGG hsa:3133; KEGG hsa:3134; KEGG hsa:3135; KEGG hsa:652614; GeneID 3105. Original Kegg Entry Description for “HLA-A, FLJ26655, HLAA”: major histocompatibility complex, class I, A Description for “HLA-B, AS, HLAB, MGC111087, SPDA1”: major histocompatibility complex, class I, B Description for “HLA-C, D6S204, FLJ27082, HLA-JY3, HLC-C, PSORS1”: major histocompatibility complex, class I, C Description for “HLA-E, DKFZp686P19218, EA1.2, EA2.1, HLA-6.2, MHC, QA1”: major histocompatibility complex, class I, E Description for “HLA-F, CDA12, HLA-5.4, HLA-CDA12, HLAF”: major histocompatibility complex, class I, F Description for “HLA-G, MHC-G”: major histocompatibility compl
- GZMB: symbol qual_GZMB; KEGG hsa:3002; GeneID 3002; OMIM:123910; Ensembl ENSG00000100453; UniProt P10144 GZMB; UniProt Q67BC3; hgnc HGNC:4709; EC 3.4.21.79. Original Kegg Entry Description for “GZMB, CCPI, CGL-1, CGL1, CSP-B, CSPB, CTLA1, CTSGL1, HLP, SECT”: granzyme B (granzyme 2, cytotoxic T-lymphocyte-associated serine esterase 1) (EC:3.4.21.79)
- PRF1: symbol qual_PRF1; KEGG hsa:5551; GeneID 5551; OMIM:170280; Ensembl ENSG00000180644; UniProt P14222 PRF1; hgnc HGNC:9360. Original Kegg Entry Description for “PRF1, FLH2, HPLH2, MGC65093, P1, PFN1, PFP”: perforin 1 (pore forming protein)
- Apoptosis: symbol qual_Apoptosis; KEGG hsa04210; GO:0006915. Original Kegg Entry Apoptosis - Homo sapiens (human)
- Complement and coagulation cascades: symbol qual_Complement_and_coagulation_cascades; KEGG hsa04610. Original Kegg Entry Complement and coagulation cascades - Homo sapiens (human)
- IL4: symbol qual_IL4; KEGG hsa:3565; GeneID 3565; OMIM:147780; Ensembl ENSG00000113520; UniProt P05112 IL4; UniProt D4HNR6; UniProt Q5FC01; hgnc HGNC:6014. Original Kegg Entry Description for “IL4, BCGF-1, BCGF1, BSF-1, BSF1, IL-4, MGC79402”: interleukin 4
- IL5: symbol qual_IL5; KEGG hsa:3567; GeneID 3567; OMIM:147850; Ensembl ENSG00000113525; UniProt P05113 IL5; hgnc HGNC:6016. Original Kegg Entry Description for “IL5, EDF, IL-5, TRF”: interleukin 5 (colony-stimulating factor, eosinophil)
- CD8: symbol qual_CD8; KEGG hsa:941; KEGG hsa:942; GeneID 941; GeneID 942; OMIM:112203; OMIM:601020; Ensembl ENSG00000121594; Ensembl ENSG00000114013. Original Kegg Entry Description for “CD80, B7, B7-1, B7.1, BB1, CD28LG, CD28LG1, LAB7”: CD80 molecule Description for “CD86, B7-2, B7.2, B70, CD28LG2, LAB72, MGC34413”: CD86 molecule
- CD28: symbol qual_CD28; KEGG hsa:940; GeneID 940; OMIM:186760; Ensembl ENSG00000178562; UniProt P10747 CD28; UniProt B4E0L1; hgnc HGNC:1653. Original Kegg Entry Description for “CD28, MGC138290, Tp44”: CD28 molecule
- IL10: symbol qual_IL10; KEGG hsa:3586; GeneID 3586; OMIM:124092; Ensembl ENSG00000136634; UniProt P22301 IL10; UniProt Q6FGW4; hgnc HGNC:5962. Original Kegg Entry Description for “IL10, CSIF, IL-10, IL10A, MGC126450, MGC126451, TGIF”: interleukin 10
- IFNG: symbol qual_IFNG; KEGG hsa:3458; GeneID 3458; OMIM:147570; Ensembl ENSG00000111537; UniProt P01579 IFNG; hgnc HGNC:5438. Original Kegg Entry Description for “IFNG, IFG, IFI”: interferon, gamma
- TNF: symbol qual_TNF; KEGG hsa:7124; GeneID 7124; OMIM:191160; Ensembl ENSG00000232810; UniProt P01375 TNF; UniProt C1K3N5; UniProt Q5STB3; hgnc HGNC:11892. Original Kegg Entry Description for “TNF, DIF, TNF-alpha, TNFA, TNFSF2”: tumor necrosis factor
- NO: symbol qual_NO; KEGG C00533; CHEBI:16480. Original Kegg Entry Nitrogen monoxide All given names: Nitric oxide NO Nitrogen monoxide Formula: NO
- IL12: symbol qual_IL12; KEGG hsa:3592; KEGG hsa:3593; GeneID 3592; GeneID 3593; OMIM:161560; OMIM:161561; Ensembl ENSG00000168811; Ensembl ENSG00000113302. Original Kegg Entry Description for “IL12A, CLMF, IL-12A, NFSK, NKSF1, P35”: interleukin 12A (natural killer cell stimulatory factor 1, cytotoxic lymphocyte maturation factor 1, p35) Description for “IL12B, CLMF, CLMF2, IL-12B, NKSF, NKSF2”: interleukin 12B (natural killer cell stimulatory factor 2, cytotoxic lymphocyte maturation factor 2, p40)

Logical rules
- CD28: 
   inputs: CD8 (activates)
- CD40: 
   inputs: CD40LG (activates)
- FAS: 
   inputs: FASLG (activates)
- CD28: 
   inputs: CD8 (activates)
- CD28: 
   inputs: CD8 (activates)
- CD40: 
   inputs: CD40LG (activates)